a L-3-hydroxyacyl-CoA(n) (cpd16131) in ModelSEED biochemistry

Formed in:
- H2O + a trans-enoyl-CoA(n) <=> a L-3-hydroxyacyl-CoA(n) (rxn11044)
Consumed in:
- NAD + a L-3-hydroxyacyl-CoA(n) <=> NADH + a beta-ketoacyl-CoA(n) (rxn11043)